Module: Steroid hormone biosynthesis, cholesterol => pregnenolone => progesterone
KEGG module M00107
Class: Pathway modules > Lipid metabolism > Sterol biosynthesis

[Reaction steps]
Step 1: Cholesterol => 20alpha-Hydroxycholesterol. Cholesterol + Oxygen + 2 H+ + 2 Reduced adrenal ferredoxin <=> 20alpha-Hydroxycholesterol + H2O + 2 Oxidized adrenal ferredoxin (R01454, EC 1.14.15.6); catalysed by cholesterol monooxygenase (side-chain-cleaving) (CYP11A, K00498). Genes: human CYP11A1.
Step 2: 20alpha-Hydroxycholesterol => 20alpha,22beta-Dihydroxycholesterol. 20alpha-Hydroxycholesterol + Oxygen + 2 Reduced adrenal ferredoxin + 2 H+ <=> 20alpha,22beta-Dihydroxycholesterol + H2O + 2 Oxidized adrenal ferredoxin (R04854, EC 1.14.15.6); catalysed by cholesterol monooxygenase (side-chain-cleaving) (CYP11A, K00498). Genes: human CYP11A1.
Step 3: From the substrate of step 1: Cholesterol => 22(R)-Hydroxycholesterol. Cholesterol + Oxygen + 2 Reduced adrenal ferredoxin + 2 H+ <=> 22(R)-Hydroxycholesterol + H2O + 2 Oxidized adrenal ferredoxin (R02723, EC 1.14.15.6); catalysed by cholesterol monooxygenase (side-chain-cleaving) (CYP11A, K00498). Genes: human CYP11A1.
Step 4: 22(R)-Hydroxycholesterol => 20alpha,22beta-Dihydroxycholesterol. 22(R)-Hydroxycholesterol + Oxygen + 2 Reduced adrenal ferredoxin + 2 H+ <=> 20alpha,22beta-Dihydroxycholesterol + H2O + 2 Oxidized adrenal ferredoxin (R04855, EC 1.14.15.6); catalysed by cholesterol monooxygenase (side-chain-cleaving) (CYP11A, K00498). Genes: human CYP11A1.
Step 5: 20alpha,22beta-Dihydroxycholesterol => Pregnenolone. 20alpha,22beta-Dihydroxycholesterol + Oxygen + 2 Reduced adrenal ferredoxin + 2 H+ <=> 4-Methylpentanal + Pregnenolone + 2 H2O + 2 Oxidized adrenal ferredoxin (R03933, EC 1.14.15.6); catalysed by cholesterol monooxygenase (side-chain-cleaving) (CYP11A, K00498). Genes: human CYP11A1.
Step 6: Pregnenolone => Progesterone. Pregnenolone + NAD+ <=> Progesterone + NADH + H+ (R02216, EC 1.1.1.145, 5.3.3.1); catalysed by 3beta-hydroxy-Delta5-steroid dehydrogenase / steroid Delta-isomerase (HSD3B, K00070). Genes: human HSD3B1, HSD3B2.

[Required orthologs, block by block]
Step 1: cholesterol monooxygenase (side-chain-cleaving) (CYP11A, K00498)
Step 2: 3beta-hydroxy-Delta5-steroid dehydrogenase / steroid Delta-isomerase (HSD3B, K00070)

[Logical definition]
K00498 K00070

[Pathways]
Steroid hormone biosynthesis (map00140)
Metabolic pathways (map01100)
